RHEA:80019: 2',4'-dihydroxychalcone = (2S)-7-hydroxyflavanone

Left side:
- 2',4'-dihydroxychalcone: CHEBI:231337; formula C15H12O3, charge 0; SMILES O=C(/C=C/c1ccccc1)c1ccc(O)cc1O
Right side:
- (2S)-7-hydroxyflavanone: CHEBI:41888; formula C15H12O3, charge 0; SMILES O=C1C[C@@H](c2ccccc2)Oc2cc(O)ccc21
Reaction SMILES (left to right): O=C(/C=C/C1=CC=CC=C1)C1=C(O)C=C(O)C=C1>>O=C1C[C@@H](C2=CC=CC=C2)OC2=C1/C=C\C(O)=C/2
Status: approved, chemically balanced.
Comment: This reaction can occur spontaneously. [PMID:11698411]
Specific form of: a (E)-2'-hydroxy-chalcone = a flavanone (RHEA:80007)

Literature: PMID:11698411
